Reaction: nicotinate D-ribonucleotide phosphohydrolase
KEGG reaction R03346

Equation:
Nicotinate D-ribonucleotide + H2O <=> Nicotinate D-ribonucleoside + Orthophosphate

Compounds:
  H2O (C00001, H2O)
  Orthophosphate (C00009, H3PO4)
  Nicotinate D-ribonucleotide (C01185, C11H15NO9P)
  Nicotinate D-ribonucleoside (C05841, C11H14NO6)

Substrate-product pairs:
  Nicotinate D-ribonucleotide / Nicotinate D-ribonucleoside (RC00017)

Pathways:
  Nicotinate and nicotinamide metabolism (map00760)
  Metabolic pathways (map01100)

Enzymes:
  5'-nucleotidase (EC 3.1.3.5)
  (EC 3.1.3.-)

Orthologs:
  5'-nucleotidase (K01081): human NT5C1B-RDH14, NT5C3B, NT5C2, NT5DC4, NT5C, NT5E, NT5C3A, NT5M, NT5C1A, NT5C1B
  5'-nucleotidase (nagD, K02566): E. coli umpH
  5'/3'-nucleotidase (surE, K03787): Arabidopsis AT1G72880, AT4G14930; E. coli umpG
  2',3'-cyclic-nucleotide 2'-phosphodiesterase / 3'-nucleotidase / 5'-nucleotidase (yfkN, K08693)
  5'-nucleotidase / UDP-sugar diphosphatase (ushA, K11751): E. coli ushA
  IMP and pyridine-specific 5'-nucleotidase (ISN1, K18550): budding yeast ISN1
  pyrimidine and pyridine-specific 5'-nucleotidase (SDT1, K18551): budding yeast SDT1; Arabidopsis AT3G62040
  5'-nucleotidase (NT5E, CD73, K19970): human NT5E

Cross-references:
  RHEA: 30938

References:
  Bogan KL et al. Identification of Isn1 and Sdt1 as glucose- and vitamin-regulated nicotinamide mononucleotide and nicotinic acid mononucleotide [corrected] 5'-nucleotidases responsible for production of nicotinamide riboside and nicotinic acid riboside. J Biol Chem 284:34861-9 (2009) PMID:19846558
